RELL2 (Homo sapiens): relations recorded in Comparative Toxicogenomics Database

RELL2 is affected by Licochalcone B [PMID 33647349]; N(alpha)-methyl-L-tryptophan [PMID 31054353]; Resveratrol [PMID 23557933]; acrylamide [PMID 32763439]; benzo[a]pyrene [PMID 27901495]; cisplatin [PMID 27392435]; paracetamol [PMID 29067470]; sunitinib [PMID 31533062]; triclosan [PMID 30510588]; tris(2-butoxyethyl) phosphate [PMID 29024780]; urethane [PMID 28818685]; valproic acid [PMID 29154799].